Organism: Pseudomonas syringae pv. syringae (strain B728a)

Sub-pathway: protoheme from protoporphyrin-IX
Step 1 of 1: Ferrochelatase, gene hemH (Psyr_0967), UniProt Q4ZXU9, EC 4.98.1.1
  heme b + 2 H(+) = protoporphyrin IX + Fe(2+) [RHEA:22584]
  Location: Cytoplasm
  Evidence for the pathway: by sequence model

Pathway: protoheme biosynthesis (porphyrin-containing compound metabolism) in Pseudomonas syringae pv. syringae (strain B728a).
